Possible Homo sapiens genes, matched automatically to the figure's text: RBP4, STRA6, JAK2, RARA, CDK7
Possible Mus musculus genes, matched automatically to the figure's text: Rbp4, Stra6, Jak2, Rara, Cdk7, Rxra

Caption: Retinoid metabolism and the structure of retinoid receptors. (A) Retinol binds to RBP4 (retinol binding protein 4) in plasma. RBP4 bonds to STRA6, resulting in the activation of the JAK2 signaling pathway. Retinol bound with cellular retinol-binding protein (CRBP) is converted to retinaldehyde by short-chain dehydrogenase/reductase (SDR); and then to all-trans retinoic acid (ATRA) by retinaldehyde dehydrogenase (RALDH); (B) Schematic representation of the functional domains and the major phosphorylation sites of RARα (retinoic acid receptor α) and RXRα (retinoid X receptors α). The DNA-binding domain (DBD) and the ligand-binding domain (LBD) are schematically represented (not to scale). The functional AF-1 and AF-2 domains lie in the A/B and E regions, respectively. Phosphorylation sites are shown in a bold black line.
Paper: Molecular Mechanisms of Retinoid Receptors in Diabetes-Induced Cardiac Remodeling. Jing Pan, et al. J Clin Med. 2014 Jun;3(2):566-594. PMC4449696, F2
Pathway figure: Retinoid metabolism and the structure of retinoid receptors
